Organism: Sinorhizobium medicae (strain WSM419) (Ensifer medicae)

Sub-pathway: alpha-ribazole from 5,6-dimethylbenzimidazole
Step 1 of 2: Nicotinate-nucleotide--dimethylbenzimidazole phosphoribosyltransferase, gene cobT (Smed_1603), UniProt A6U9W4, EC 2.4.2.21
  5,6-dimethylbenzimidazole + nicotinate beta-D-ribonucleotide = alpha-ribazole 5'-phosphate + nicotinate + H(+) [RHEA:11196]
  Function: Catalyzes the synthesis of alpha-ribazole-5'-phosphate from nicotinate mononucleotide (NAMN) and 5,6-dimethylbenzimidazole (DMB).
  Evidence for the pathway: by sequence model

Pathway: alpha-ribazole biosynthesis (nucleoside biosynthesis) in Sinorhizobium medicae (strain WSM419) (Ensifer medicae).
